Rrm1 (MGI:MGI:98180)
GO-CAM causal activity model. Organism: Mus musculus.

Annotated activities:
- Rrm1 has protein binding; input Rrm2 [physical interaction: PMID 16829694]
- Rrm1 has purine nucleotide binding [direct assay: PMID 16861739]
Other statements:
- Rrm1 (contributes to ribonucleoside-diphosphate reductase activity, thioredoxin disulfide as acceptor) [direct assay: PMID 16861739]